Protein: TVB5
Species: Mus musculus
Database: PhosphoSitePlus regulatory sites
UniProt: P04213

Modified sites with a known effect (1):
- S78 phosphorylation: GYKASRPsQENFSLI | domain V-set | function: activity, induced | note: IL-2 secretion in response superantigen staphylococcal enterotoxin B (SEB) binding | PMID 12680588
